# corneodesmosin
KEGG ortholog K23457
Symbol: CDSN

[Pathways]
* Cornified envelope formation (map04382)

[Diseases]
* Peeling skin syndrome (H00737)
* Hypotrichosis (H00786)

[Functional classification]
* KEGG Orthology (KO) > Not Included in Pathway or Brite > Unclassified: signaling and cellular processes > Structural proteins

[Genes in model organisms]
* Homo sapiens (human): CDSN
* Mus musculus (house mouse): Cdsn
* Rattus norvegicus (rat): Cdsn

[References]
* Guerrin M et al. Expression cloning of human corneodesmosin proves its identity with the product of the S gene and allows improved characterization of its processing during keratinocyte differentiation. J Biol Chem 273:22640-7 (1998) PMID:9712893
